Reaction: Phosphatidylinositol + N-Acylsphingosine <-> Inositol phosphorylceramide (SABIO-RK)

Candida albicans: Transferases (EC 2).
  N-Acylsphingosine + Phosphatidylinositol => Inositol phosphorylceramide; rate law Michaelis-Menten; pH 7, 22 °C; concentration(Phosphatidylinositol) 0.0001 M, concentration(N-Acylsphingosine) 0 to 5e-06 M, concentration(unknown compound) 0.25 mg/ml, Km(N-Acylsphingosine) 3.3e-06 M, Vmax 1.473e-08 mol s^-1 g^-1
  N-Acylsphingosine + Phosphatidylinositol => Inositol phosphorylceramide; rate law Competitive inhibition; pH 7, 22 °C; Km(Phosphatidylinositol) 0.00013 M, concentration(unknown compound) 0.25 mg/ml, concentration(Aureobasidin A) 1.25e-10 to 1e-09 M, Vmax 3.107e-08 mol s^-1 g^-1, concentration(N-Acylsphingosine) 5e-06 M, concentration(Phosphatidylinositol) 0.0001 M, kinact 2500 s^-1, Ki(Aureobasidin A) 1.83e-10 M
  N-Acylsphingosine + Phosphatidylinositol => Inositol phosphorylceramide; rate law Inhibition; pH 7, 22 °C; concentration(unknown compound) 0.25 mg/ml, concentration(N-Acylsphingosine) 5e-06 M, Km(Phosphatidylinositol) 0.00013 M, Ki(Rustmicin) 1.6e-08 M, concentration(Phosphatidylinositol) 0.0001 M
  N-Acylsphingosine + Phosphatidylinositol => Inositol phosphorylceramide; rate law Competitive inhibition; pH 7, 22 °C; concentration(Phosphatidylinositol) 0.0001 M, Vmax 3.107e-08 mol s^-1 g^-1, Ki(PHA-556656) 7.9e-06 ± 8e-07 M, concentration(unknown compound) 0.25 mg/ml, Km(Phosphatidylinositol) 0.00013 M, concentration(PHA-556656) 0 to 5e-05 M, concentration(N-Acylsphingosine) 5e-06 M
Candida albicans: Transferases (EC 2), AUR1 (O13332). Source: Inhibition of inositol phosphorylceramide synthase by the cyclic peptide aureobasidin A (PMID 19047657).
  Phosphatidylinositol + N-Acylsphingosine => Inositol phosphorylceramide; rate law Michaelis-Menten; pH 7, 22 °C; Km(Phosphatidylinositol) 0.00013 M, concentration(Phosphatidylinositol) 0 to 0.0001 M, Vmax 3.107e-11 mol s^-1 g^-1, concentration(N-Acylsphingosine) 5e-06 M, concentration(unknown compound) 0.25 mg/ml
  N-Acylsphingosine + Phosphatidylinositol => Inositol phosphorylceramide; inhibited by Khafrefungin; rate law Inhibition; pH 7, 22 °C; concentration(N-Acylsphingosine) 5e-06 M, Km(Phosphatidylinositol) 0.00013 M, concentration(unknown compound) 0.25 mg/ml, kinact 630 s^-1, concentration(Khafrefungin) 0 to 1.6e-08 M, concentration(Phosphatidylinositol) 0.0001 M, Ki(Khafrefungin) 4.3e-10 M
  N-Acylsphingosine + Phosphatidylinositol => Inositol phosphorylceramide; inhibited by PHA-533179; rate law Competitive inhibition; pH 7, 22 °C; Ki(PHA-533179) 1.18e-05 ± 1.5e-06 M, Km(Phosphatidylinositol) 0.00013 M, concentration(unknown compound) 0.25 mg/ml, concentration(N-Acylsphingosine) 5e-06 M, Vmax 3.107e-08 mol s^-1 g^-1, concentration(Phosphatidylinositol) 0.0001 M, concentration(PHA-533179) 0 to 5e-05 M
  N-Acylsphingosine + Phosphatidylinositol => Inositol phosphorylceramide; inhibited by PHA-556655; rate law Competitive inhibition; pH 7, 22 °C; concentration(N-Acylsphingosine) 5e-06 M, concentration(Phosphatidylinositol) 0.0001 M, Km(Phosphatidylinositol) 0.00013 M, concentration(unknown compound) 0.25 mg/ml, concentration(PHA-556655) 0 to 5e-05 M, Ki(PHA-556655) 1.05e-05 ± 1.9e-06 M, Vmax 3.107e-08 mol s^-1 g^-1
Saccharomyces cerevisiae: Transferases (EC 2).
  Phosphatidylinositol + N-Acylsphingosine => Inositol phosphorylceramide; rate law Michaelis-Menten; pH 7, 22 °C; Km(N-Acylsphingosine) 3e-06 M, concentration(Phosphatidylinositol) 0.0001 M, concentration(unknown compound) 0.25 mg/ml, Vmax 6.117e-09 mol s^-1 g^-1, concentration(N-Acylsphingosine) 0 to 5e-06 M
  Phosphatidylinositol + N-Acylsphingosine => Inositol phosphorylceramide; rate law Competitive inhibition; pH 7, 22 °C; Ki(Aureobasidin A) 2.34e-10 M, concentration(unknown compound) 0.25 mg/ml, Vmax 1.373e-08 mol s^-1 g^-1, kinact 1800 s^-1, concentration(Aureobasidin A) 1.25e-10 to 1e-09 M, concentration(Phosphatidylinositol) 0.0001 M, Km(Phosphatidylinositol) 0.000555 M, concentration(N-Acylsphingosine) 5e-06 M
Saccharomyces cerevisiae: Transferases (EC 2), AUR1 (P36107). Source: Inhibition of inositol phosphorylceramide synthase by the cyclic peptide aureobasidin A (PMID 19047657).
  Phosphatidylinositol + N-Acylsphingosine => Inositol phosphorylceramide; rate law Michaelis-Menten; pH 7, 22 °C; concentration(unknown compound) 0.25 mg/ml, concentration(N-Acylsphingosine) 5e-06 M, Vmax 1.373e-08 mol s^-1 g^-1, Km(Phosphatidylinositol) 0.000555 M, concentration(Phosphatidylinositol) 0 to 0.0001 M
  Phosphatidylinositol + N-Acylsphingosine => Inositol phosphorylceramide
  Phosphatidylinositol + N-Acylsphingosine => Inositol phosphorylceramide; inhibited by Khafrefungin
  N-Acylsphingosine + Phosphatidylinositol => Inositol phosphorylceramide; inhibited by Khafrefungin
  Phosphatidylinositol + N-Acylsphingosine => Inositol phosphorylceramide; inhibited by Rustmicin